Sarma2012 - Interaction topologies of MAPK cascade (M1_K2_QSS_PSEQ) (BioModels MODEL1204280037)

Publication: PMID 22748295

Sarma2012 - Interaction topologies of MAPK cascade (M1_K2_QSS_PSEQ)
The paper presents the various interaction topologies between the kinases and phosphatases of MAPK cascade. They are represented as M1, M2, M3 and M4. The kinases of the cascades are MKKK, MKK and MK, and Phos1, Phos2 and Phos3 are phosphatases of the system. All three kinases in a M1 type network have specific phosphatases Phos1, Phos2 and Phos3 for the dephosphorylation process. In a M2 type system, kinases MKKK and MKK are dephosphorylated by Phos1 and MK is dephosphorylated by Phos2. The architecture of system like M3 is such that MKKK gets dephosphorylated by Phos1, whereas Phos2 dephosphorylates both MKK and MK. Finally, the MAPK cascade exhibiting more complex design of interaction such as M4 is such that MKKK and MKK are dephosphorylated by Phos1 whereas MKK and MK are dephosphorylated by Phos2. In addition, as it is plausible that the kinases can sequester their respective phosphatases by binding to them, this is considered in the design of the systems (PSEQ-sequestrated system; USEQ-Unsequestrated system). The robustness of different interaction designs of the systems is checked, considering both MichaelisMenten type kinetics (K1) and elementary mass action kinetics (K2). In the living systems, the MAPK cascade transmit both short and long duration signals where short duration signals trigger proliferation and long duration signals trigger cell differentiation. These signal variants are considered to interpret the systems behaviour. It is also tested how the robustness and signal response behaviour of K2 models are affected when K2 assumes quasi steady state (QSS). The combinations of the above variants resulted in 40 models (MODEL1204280001-40). All these 40 models are available from BioModels Database .
Models that correspond to type M4 with mass-action kinetics K2, in four condition 1) USEQ [ MODEL1204280020 - M4_K2_USEQ], 2) PSEQ [ MODEL1204280024 - M4_K2_PSEQ], 3) QSS_USEQ [ MODEL1204280036 - M4_K2_QSS_USEQ] and 4) QSS_PSEQ [ MODEL1204280040 - M4_K2_QSS_PSEQ] are available from the curated branch. The remaining 36 models can be accessed from the non-curated branch.
This model [ MODEL1204280037 - M1_K2_QSS_PSEQ] correspond to type M1 with mass action kinetics K2, in QSS (quasi steady state) and PSEQ (sequestrated ) condition. This model can accessed from the non-curated branch of BioModels Database .
This model is described in the article:
Different designs of kinase-phosphatase interactions and phosphatase sequestration shapes the robustness and signal flow in the MAPK cascade.
Sarma U, Ghosh I.
BMC Syst Biol. 2012 Jul 2;6(1):82.
Abstract:
ABSTRACT:
BACKGROUND: The three layer mitogen activated protein kinase (MAPK) signaling cascade exhibits different designs of interactions between its kinases and phosphatases. While the sequential interactions between the three kinases of the cascade are tightly preserved, the phosphatases of the cascade, such as MKP3 and PP2A, exhibit relatively diverse interactions with their substrate kinases. Additionally, the kinases of the MAPK cascade can also sequester their phosphatases. Thus, each topologically distinct interaction design of kinases and phosphatases could exhibit unique signal processing characteristics, and the presence of phosphatase sequestration may lead to further fine tuning of the propagated signal. RESULTS:
We have built four models of the MAPK cascade, each model with identical kinase-kinase interactions but unique kinases-phosphatases interactions. Our simulations unravelled that MAPK cascade's robustness to external perturbations is a function of nature of interaction between its kinases and phosphatases. The cascade's output robustness was enhanced when phosphatases were sequestrated by their target kinases. We uncovered a novel implicit/hidden negative feedback loop from the phosphatase MKP3 to its upstream kinase Raf-1, in a cascade resembling the B cell MAPK cascade. Notably, strength of the feedback loop was reciprocal to the strength of phosphatases' sequestration and stronger sequestration abolished the feedback loop completely. An experimental method to verify the presence of the feedback loop is also proposed. We further showed, when the models were activated by transient signal, memory (total time taken by the cascade output to reach its unstimulated level after removal of signal) of a cascade was determined by the specific designs of interaction among its kinases and phosphatases. CONCLUSIONS:
Differences in interaction designs among the kinases and phosphatases can differentially shape the robustness and signal response behaviour of the MAPK cascade and phosphatase sequestration dramatically enhances the robustness to perturbations in each of the cascade. An implicit negative feedback loop was uncovered from our analysis and we found that strength of the negative feedback loop is reciprocally related to the strength of phosphatase sequestration. Duration of output phosphorylation in response to a transient signal was also found to be determined by the individual cascade's kinase-phosphatase interaction design.

Compartments: compartment (size 1)

Species
- MKKK: symbol species_1; initial 300
- MKKK_P: symbol species_2; initial 0
- MKK: symbol species_3; initial 1200
- MKK_P: symbol species_4; initial 0
- MKK_PP: symbol species_5; initial 0
- MK: symbol species_6; initial 1200
- MK_P: symbol species_7; initial 0
- MK_PP: symbol species_8; initial 0
- P1: symbol species_9; initial 100
- P2: symbol species_10; initial 100
- P3: symbol species_11; initial 200
- Sig: symbol species_12; initial 20

Reactions
1. 1: MKKK => MKKK_P
   modifiers: Sig (raises the rate), MKKK
   rate = compartment_1 * function_1(species_1, parameter_1, k1, species_12)
   with k1 = 1
2. 2: MKKK_P => MKKK
   modifiers: P1 (raises the rate), MKKK, MKKK_P
   rate = compartment_1 * function_2(species_2, parameter_2, k2, species_9, species_1, parameter_3)
   with k2 = 0.086
3. 4: MKK_P => MKK_PP
   modifiers: MKKK_P (raises the rate), MKK (lowers the rate), MKK_P
   rate = compartment_1 * function_4(k4, species_2, species_4, parameter_7, species_3, parameter_6)
   with k4 = 15
4. 5: MKK_PP => MKK_P
   modifiers: MKK_P, MKK (lowers the rate), P2 (raises the rate), MKK_PP
   rate = compartment_1 * function_5(k5, species_5, parameter_8, species_4, species_3, species_10, parameter_9, parameter_4)
   with k5 = 0.092
5. 6: MKK_P => MKK
   modifiers: MKK_PP (lowers the rate), MKK, P2 (raises the rate), MKK_P
   rate = compartment_1 * function_6(k6, species_4, parameter_9, species_5, species_3, species_10, parameter_8, parameter_4)
   with k6 = 0.086
6. 7: MK => MK_P
   modifiers: MKK_PP (raises the rate), MK_P, MK
   rate = compartment_1 * function_7(k7, species_5, species_6, parameter_10, species_7, parameter_11)
   with k7 = 0.01
7. 8: MK_P => MK_PP
   modifiers: MKK_PP (raises the rate), MK (lowers the rate), MK_P
   rate = compartment_1 * function_8(k7, species_5, species_7, parameter_11, species_6, parameter_10)
   with k7 = 15
8. 9: MK_PP => MK_P
   modifiers: MK_P, MK (lowers the rate), P3 (raises the rate), MK_PP
   rate = compartment_1 * function_9(k9, species_8, parameter_12, species_7, species_6, species_11, parameter_13, parameter_5)
   with k9 = 0.092
9. 10: MK_P => MK
   modifiers: MK_PP (lowers the rate), MK, P3 (raises the rate), MK_P
   rate = compartment_1 * function_10(k10, species_7, parameter_13, species_8, species_6, species_11, parameter_12, parameter_5)
   with k10 = 0.086
10. 3: MKK => MKK_P
   modifiers: MKKK_P (raises the rate), MKK_P, MKK
   rate = compartment_1 * function_3(k3, species_2, species_3, parameter_6, species_4, parameter_7)
   with k3 = 0.01

Functions
- function_10(k10, MK_P, K10, MK_PP, MK, P3, K9, Kse3) = k10 * P3 * MK_P / K10 / (1 + MK / K9 + MK_P / K10 + MK_PP / Kse3)
- function_1(MKKK, K1, k1, Sig) = k1 * Sig * MKKK / (K1 + MKKK)
- function_2(MKKK_P, K2, k2, P1, MKKK, Kse1) = k2 * P1 * MKKK_P / K2 / (1 + MKKK_P / K2 + MKKK / Kse1)
- function_3(k3, MKKK_P, MKK, K3, MKK_P, K4) = k3 * MKKK_P * MKK / K3 / (1 + MKK / K3 + MKK_P / K4)
- function_4(k4, MKKK_P, MKK_P, K4, MKK, K3) = k4 * MKKK_P * MKK_P / K4 / (1 + MKK / K3 + MKK_P / K4)
- function_5(k5, MKK_PP, K5, MKK_P, MKK, P2, K6, Kse2) = k5 * P2 * MKK_PP / K5 / (1 + MKK_PP / K5 + MKK_P / K6 + MKK / Kse2)
- function_6(k6, MKK_P, K6, MKK_PP, MKK, P2, K5, Kse2) = k6 * P2 * MKK_P / K6 / (1 + MKK_PP / K5 + MKK_P / K6 + MKK / Kse2)
- function_7(k7, MKK_PP, MK, K7, MK_P, K8) = k7 * MKK_PP * MK / K7 / (1 + MK / K7 + MK_P / K8)
- function_8(k7, MKK_PP, MK_P, K8, MK, K7) = k7 * MKK_PP * MK_P / K8 / (1 + MK / K7 + MK_P / K8)
- function_9(k9, MK_PP, K9, MK_P, MK, P3, K10, Kse3) = k9 * P3 * MK_PP / K9 / (1 + MK / K9 + MK_P / K10 + MK_PP / Kse3)

Parameters
parameter_1 (K1) = 100; parameter_2 (K2) = 54.3; parameter_3 (Kse1) = 0.06; parameter_4 (Kse2) = 0.06; parameter_5 (Kse3) = 0.06; parameter_6 (K3) = 50.5; parameter_7 (K4) = 500; parameter_8 (K5) = 24.3; parameter_9 (K6) = 108.6; parameter_10 (K7) = 50.5; parameter_11 (K8) = 500; parameter_12 (K9) = 24.3
parameter_13 (K10) = 108.6

Events
- event_1: when time > 60000, set species_12 = 0